Regulon: glnR regulon
Organism: Bacillus subtilis subsp. subtilis str. 168
Source: Abasy Atlas
Regulator gene: BSU17450, transcriptional regulator (nitrogen metabolism)

Repressed targets (7):
- ureB (BSU36650), urease subunit beta: weak evidence
- ureC (BSU36640), urease subunit alpha: weak evidence
- ureA (BSU36660), urease subunit gamma: weak evidence
- tnrA (BSU13310), MerR family transcriptional regulator: weak evidence
- alsT (BSU18120), amino acid carrier protein AlsT: weak evidence
- glnR (BSU17450), MerR family transcriptional regulator: weak evidence
- glnA (BSU17460), glutamine synthetase: weak evidence
